2-Amino-5-phosphonovalerate
Homo sapiens, Comparative Toxicogenomics Database, MeSH D015763

Effects on cell and tissue processes:
- 2-Amino-5-phosphonovalerate inhibits the reaction [N-Methylaspartate affects cellular calcium ion homeostasis], in Neurons (PMID 33713149)
- 2-Amino-5-phosphonovalerate inhibits the reaction [Kynurenine inhibits the reaction [Rotenone results in decreased cellular metabolic process]], in Dopaminergic Neurons, Cell Line, Tumor (PMID 37979659)
